An Msx2-Sp6-Follistatin Pathway Operates During Late Stages of Tooth Development to Control Amelogenesis
An Msx2-Sp6-Follistatin Pathway Operates During Late Stages of Tooth Development to Control Amelogenesis. Intan Ruspita, et al. Front Physiol. 2020;11:582610. PMC7649293, F5

Predicted model of Msx2 and Sp6 function during amelogenesis: We show that the two transcription factors Msx2 and Sp6 regulate each other’s expression (red arrows) and that Msx2 binds directly to Sp6 promoter (thick red arrow), suggesting that Sp6 is a direct target of Msx2. In addition, we show that Msx2 alone, like Sp6 (thick red inhibition lines) inhibits follistatin expression. In coordination with Sp6 (thin red inhibition line) the inhibition of follistatin expression is less robust. Collectively, these results raise the possibility that the Sp6 and Msx2 transcription factors interact closely with each other and work in a concerted manner to form part of a network that controls ameloblast life cycle and amelogenesis, in a cell autonomous manner.

Possible Homo sapiens genes, matched automatically to the figure's text: MSX2, SP6, FST
Possible Mus musculus genes, matched automatically to the figure's text: Msx2, Sp6, Ps, Fst
